Fimbrial subunit ElfA (elfA, b0938, UniProt P75855)

Organism: Escherichia coli K-12 MG1655
General function: cell adhesion involved in single-species biofilm formation
Specific function: Part of the elfADCG-ycbUVF fimbrial operon, which promotes adhesion of bacteria to different abiotic surfaces. ElfA is the major fimbrial subunit produced by this operon.

Gene Ontology:
Function: cell adhesion involved in single-species biofilm formation; pilus